EC 1.14.13.54: ketosteroid monooxygenase (BRENDA)
Synonyms: 17alpha-Hydroxyprogesterone, NADPH2:oxygen oxidoreductase (20-hydroxylating, side-chain cleaving), Androgen hydroxylase, Androstenedione, NADPH2:oxygen oxidoreductase (17-hydroxylating, lactonizing), Baeyer-Villiger monooxygenase, BVMO, CYP106A2, Hydroxylase, steroid, NADPH-dependent steroid Baeyer-Villiger monooxygenase, Oxygenase, steroid mono-, Progesterone, NADPH2:oxygen oxidoreductase (20-hydroxylating, ester-producing), Steroid hormone hydroxylase, Steroid hydroxylase, steroid hydroxylating cytochrome, Steroid monooxygenase, Steroid-ketone monooxygenase, STMO

Protein in Rhodococcus rhodochrous: starin IFO 2228 [Morii 1999]; O50641 [Franceschini 2012]
Natural substrates and products in Rhodococcus rhodochrous: progesterone + NADPH + H+ + O2 -> Testosterone acetate + NADP+ + H2O [Morii 1999, Franceschini 2012]
Substrates and products in Rhodococcus rhodochrous: phenylacetone + NADPH + H+ + O2 -> benzylacetate + NADP+ + H2O [Franceschini 2012]
Cofactors in Rhodococcus rhodochrous: FAD [Morii 1999, Franceschini 2012]; NADPH [Morii 1999, Franceschini 2012]
KM in Rhodococcus rhodochrous: 0.00044 mM for NADPH (pH 8.3, 37°C) [Morii 1999]; 0.055 mM for progesterone (pH 8.3, 37°C) [Morii 1999]; 0.2 mM for phenylacetone (mutant enzyme L500Y, in 50 mM Tris/HCl, pH 7.5, temperature not specified in the publication) [Franceschini 2012]; 0.2 mM for phenylacetone (mutant enzyme V291A, in 50 mM Tris/HCl, pH 7.5, temperature not specified in the publication) [Franceschini 2012]; 0.6 mM for phenylacetone (mutant enzyme P157Q, in 50 mM Tris/HCl, pH 7.5, temperature not specified in the publication) [Franceschini 2012]; 0.8 mM for phenylacetone (mutant enzyme K295A, in 50 mM Tris/HCl, pH 7.5, temperature not specified in the publication) [Franceschini 2012]; 1 mM for phenylacetone (wild type enzyme, in 50 mM Tris/HCl, pH 7.5, temperature not specified in the publication) [Franceschini 2012]; 2.6 mM for phenylacetone (mutant enzyme T345L, in 50 mM Tris/HCl, pH 7.5, temperature not specified in the publication) [Franceschini 2012]
kcat in Rhodococcus rhodochrous: 0.2 s-1 for phenylacetone (mutant enzyme T345L, in 50 mM Tris/HCl, pH 7.5, temperature not specified in the publication) [Franceschini 2012]; 0.6 s-1 for phenylacetone (mutant enzyme P157Q, in 50 mM Tris/HCl, pH 7.5, temperature not specified in the publication) [Franceschini 2012]; 1 s-1 for phenylacetone (mutant enzyme L500Y, in 50 mM Tris/HCl, pH 7.5, temperature not specified in the publication) [Franceschini 2012]; 1.5 s-1 for phenylacetone (wild type enzyme, in 50 mM Tris/HCl, pH 7.5, temperature not specified in the publication) [Franceschini 2012]; 1.8 s-1 for phenylacetone (mutant enzyme V291A, in 50 mM Tris/HCl, pH 7.5, temperature not specified in the publication) [Franceschini 2012]; 3 s-1 for phenylacetone (mutant enzyme K295A, in 50 mM Tris/HCl, pH 7.5, temperature not specified in the publication) [Franceschini 2012]
kcat/KM in Rhodococcus rhodochrous: 0.1 mM-1 s-1 for progesterone (kcat_Km less than 0.1 1/sec*min, mutant enzyme L500Y, in 50 mM Tris/HCl, pH 7.5, temperature not specified in the publication) [Franceschini 2012]; 1.2 mM-1 s-1 for phenylacetone (mutant enzyme K295A, in 50 mM Tris/HCl, pH 7.5, temperature not specified in the publication) [Franceschini 2012]; 1.2 mM-1 s-1 for phenylacetone (mutant enzyme T345L, in 50 mM Tris/HCl, pH 7.5, temperature not specified in the publication) [Franceschini 2012]; 1.4 mM-1 s-1 for progesterone (mutant enzyme K295A, in 50 mM Tris/HCl, pH 7.5, temperature not specified in the publication) [Franceschini 2012]; 1.5 mM-1 s-1 for phenylacetone (wild type enzyme, in 50 mM Tris/HCl, pH 7.5, temperature not specified in the publication) [Franceschini 2012]; 1.7 mM-1 s-1 for progesterone (mutant enzyme V291A, in 50 mM Tris/HCl, pH 7.5, temperature not specified in the publication) [Franceschini 2012]; 1.8 mM-1 s-1 for progesterone (wild type enzyme, in 50 mM Tris/HCl, pH 7.5, temperature not specified in the publication) [Franceschini 2012]; 2.1 mM-1 s-1 for phenylacetone (mutant enzyme L500Y, in 50 mM Tris/HCl, pH 7.5, temperature not specified in the publication) [Franceschini 2012]; 2.2 mM-1 s-1 for phenylacetone (mutant enzyme V291A, in 50 mM Tris/HCl, pH 7.5, temperature not specified in the publication) [Franceschini 2012]; 2.6 mM-1 s-1 for phenylacetone (mutant enzyme P157Q, in 50 mM Tris/HCl, pH 7.5, temperature not specified in the publication) [Franceschini 2012]; 3.9 mM-1 s-1 for progesterone (mutant enzyme P157Q, in 50 mM Tris/HCl, pH 7.5, temperature not specified in the publication) [Franceschini 2012]; 5.2 mM-1 s-1 for progesterone (mutant enzyme T345L, in 50 mM Tris/HCl, pH 7.5, temperature not specified in the publication) [Franceschini 2012]
Specific activity in Rhodococcus rhodochrous: 0.95 µmol/min/mg (purified enzyme) [Morii 1999]
Variants in Rhodococcus rhodochrous: K295A (the mutant is 3times more active than the wild type enzyme) [Franceschini 2012]; L500Y (the mutant is about 2.5times more active than the wild type enzyme) [Franceschini 2012]; P157Q (the mutant shows wild type activity) [Franceschini 2012]; T345L (the mutation turns the enzyme inactive against progesterone without altering the catalytic efficiency for phenylacetone) [Franceschini 2012]; V291A (the mutant is less active than the wild type enzyme) [Franceschini 2012]
Subunits in Rhodococcus rhodochrous: x * 60000, SDS-PAGE [Morii 1999]; x * 60133, calculated from the deduced amino acid sequence [Morii 1999]; x * 60919, holoenzyme, calculated from the deduced amino acid sequence [Morii 1999]
Molecular weight in Rhodococcus rhodochrous: 60000 Da (x * 60000, SDS-PAGE) [Morii 1999]; 60133 Da (x * 60133, calculated from the deduced amino acid sequence) [Morii 1999]; 60919 Da (x * 60919, holoenzyme, calculated from the deduced amino acid sequence) [Morii 1999]
Crystal structure in Rhodococcus rhodochrous: sitting drop vapor diffusion method, using 1.8-2.2 M MgSO4, 0.1 M MES/HCl, pH 6.2-6.5 [Franceschini 2012]
Cloning in Rhodococcus rhodochrous: expressed in Escherichia coli BL21(DE3) [Morii 1999]; expressed in Escherichia coli BL21(DE3) CodonPlus cells [Franceschini 2012]
Purification in Rhodococcus rhodochrous: recombinant enzyme from Escherichia coli [Morii 1999]; Ni2+-affinity column chromatography and Superdex 75 gel filtration [Franceschini 2012]
Names used in Rhodococcus rhodochrous: Baeyer-Villiger monooxygenase [Franceschini 2012]; Steroid monooxygenase [Franceschini 2012]; STMO [Franceschini 2012]

Protein in Ilyonectria destructans: ATTC 11011 [Itagaki 1986a, Itagaki 1986b]
Substrates and products in Ilyonectria destructans: 17alpha-hydroxypregnenolone + NADPH + O2 -> ? [Itagaki 1986a]; 17alpha-Hydroxyprogesterone + NADPH + O2 -> androstenedione + acetate + NADP+ + H2O (the 17-ketosteroid acts first with the enzyme, and then NADPH; product: 4-androstene-3,17-dione) [Itagaki 1986a]; androstenedione + NADPH + O2 -> 3-oxo-13,17-secoandrost-4-eno-17,13-alpha-lactone + NADP+ + H2O (product: i.e. testololactone) [Itagaki 1986a]; Pregnenolone + NADPH + O2 -> ? [Itagaki 1986a]; progesterone + NADPH + H+ + O2 -> Testosterone acetate + NADP+ + H2O [Itagaki 1986a, Itagaki 1986b]; 1,4-Pregnadiene-17alpha,21-diol-3,11,20-trione + NADPH + O2 -> ? [Itagaki 1986b]; 11beta-Hydroxyprogesterone + NADPH + O2 -> ? [Itagaki 1986b]; 17alpha-Hydroxyprogesterone + NADPH + O2 -> androstenedione + acetate + NADP+ + H2O [Itagaki 1986b]; 18-Hydroxydeoxycorticosterone + NADPH + O2 -> ? [Itagaki 1986b]; 21-Deoxycortisol + NADPH + O2 -> ? [Itagaki 1986b]; Aldosterone + NADPH + O2 -> ? [Itagaki 1986b]; androstenedione + NADPH + O2 -> 3-oxo-13,17-secoandrost-4-eno-17,13-alpha-lactone + NADP+ + H2O [Itagaki 1986b]; Corticosterone + NADPH + O2 -> ? [Itagaki 1986b]; Cortisol + NADPH + O2 -> ? [Itagaki 1986b]; Cortisone + NADPH + O2 -> ? [Itagaki 1986b]; deoxycorticosterone + NADPH + O2 -> ? [Itagaki 1986b]
Cofactors in Ilyonectria destructans: FAD (enzyme contains 1.6 mol of FAD per mol of enzyme) [Itagaki 1986b]
Inhibitors (-) in Ilyonectria destructans: 5-Pregnene-3beta,20alpha-diol (lactonization of androstenedione) [Itagaki 1986a]; pregnenolone (and other C21-20-ketosteroids which are the substrates for oxygenative esterification of the enzyme, strongly inhibit lactonization of androstenedione) [Itagaki 1986a]; progesterone (strong, competitive inhibitor of lactonization of 17-ketosteroids) [Itagaki 1986a]; testosterone (lactonization of androstenedione) [Itagaki 1986a]; Testosterone acetate (lactonization of androstenedione) [Itagaki 1986a]
KM in Ilyonectria destructans: 0.0004 mM for progesterone [Itagaki 1986a, Itagaki 1986b]; 0.002 mM for NADPH (with androstenedione and O2 as cosubstrates) [Itagaki 1986a]; 0.0043 mM for NADPH (with progesterone and O2 as cosubstrates) [Itagaki 1986a, Itagaki 1986b]; 0.04 mM for androstenedione [Itagaki 1986a]; 0.07 mM for O2 (with progesterone and NADPH as cosubstrates) [Itagaki 1986a, Itagaki 1986b]
Subunits in Ilyonectria destructans: dimer (2 * 56000, SDS-PAGE) [Itagaki 1986b]
Molecular weight in Ilyonectria destructans: 56000 Da (2 * 56000, SDS-PAGE) [Itagaki 1986b]; 116000 Da (gel filtration, gel electrophoresis) [Itagaki 1986b]
pH optimum in Ilyonectria destructans: 6.5 (androstenedione monooxygenase reaction) [Itagaki 1986a]; 7.8 (progesterone monooxygenase reaction) [Itagaki 1986a, Itagaki 1986b]
pH range in Ilyonectria destructans: 5.5-8 (pH 5.5: about 20% of maximal activity, pH 8.0: about 40% of maximal activity, androstenedione monooxygenase activity) [Itagaki 1986a]; 6-9 (pH 6.0: about 35% of maximal activity, pH 9.0: about 65% of maximal activity, progesterone monooxygenase activity) [Itagaki 1986b]
Temperature optimum in Ilyonectria destructans: 45 °C (progesterone monooxygenase activity) [Itagaki 1986a]
Thermal stability in Ilyonectria destructans: 4 °C (half-life: 8 days) [Itagaki 1986a]
Storage in Ilyonectria destructans: -80°C, Tris buffer, stable for more than 6 months, enzyme in crude extract [Itagaki 1986b]

Protein in Ilyonectria destructans ATTC 11011: ATTC 11011 [Itagaki 1986a, Itagaki 1986b]
Substrates and products in Ilyonectria destructans ATTC 11011: 17alpha-hydroxypregnenolone + NADPH + O2 -> ? [Itagaki 1986a]; 17alpha-Hydroxyprogesterone + NADPH + O2 -> androstenedione + acetate + NADP+ + H2O (the 17-ketosteroid acts first with the enzyme, and then NADPH; product: 4-androstene-3,17-dione) [Itagaki 1986a]; androstenedione + NADPH + O2 -> 3-oxo-13,17-secoandrost-4-eno-17,13-alpha-lactone + NADP+ + H2O (product: i.e. testololactone) [Itagaki 1986a]; Pregnenolone + NADPH + O2 -> ? [Itagaki 1986a]; progesterone + NADPH + H+ + O2 -> Testosterone acetate + NADP+ + H2O [Itagaki 1986a, Itagaki 1986b]; 11beta-Hydroxyprogesterone + NADPH + O2 -> ? [Itagaki 1986b]; 17alpha-Hydroxyprogesterone + NADPH + O2 -> androstenedione + acetate + NADP+ + H2O [Itagaki 1986b]; androstenedione + NADPH + O2 -> 3-oxo-13,17-secoandrost-4-eno-17,13-alpha-lactone + NADP+ + H2O [Itagaki 1986b]; deoxycorticosterone + NADPH + O2 -> ? [Itagaki 1986b]

Protein in Priestia megaterium: strain ATCC 13368 [Virus 2008]
Substrates and products in Priestia megaterium: 11-deoxycortisol + NADPH + O2 -> ? + NADP+ + H2O [Virus 2008]; progesterone + NADPH + H+ + O2 -> Testosterone acetate + NADP+ + H2O [Virus 2008]
Cloning in Priestia megaterium: expression in Escherichia coli [Virus 2008]
Renaturation in Priestia megaterium: reconstitution of recombinant protein using adrenodoxin and adrenodoxin reductase [Virus 2008]
Names used in Priestia megaterium: CYP106A2 [Virus 2008]; steroid hydroxylating cytochrome [Virus 2008]

Protein in Penicillium lanosocoeruleum: studied in [Swizdor 2013]
Substrates and products in Penicillium lanosocoeruleum: the enzyme does not accept 3beta-hydroxy-5-ene steroids as substrates [Swizdor 2013]
Cofactors in Penicillium lanosocoeruleum: FAD [Swizdor 2013]; NADPH [Swizdor 2013]
Names used in Penicillium lanosocoeruleum: BVMO [Swizdor 2013]; NADPH-dependent steroid Baeyer-Villiger monooxygenase [Swizdor 2013]

References:
[Itagaki 1986a] Itagaki, E. Studies on steroid monooxygenase from Cylindrocarpon radicicola ATCC 11011. Oxygenative lactonization of androstenedione to testololactone (1986), J. Biochem., 99, 825-832.
[Itagaki 1986b] Itagaki, E. Studies on steroid monooxygenase from Cylindrocarpon radicicola ATCC 11011. Purification and characterization (1986), J. Biochem., 99, 815-824.
[Morii 1999] Morii, S.; Sawamoto, S.; Yamauchi, Y.; Miyamoto, M.; Iwami, M.; Itagaki, E. Steroid monooxygenase of Rhodococcus rhodochrous: sequencing of the genomic DNA, and hyperexpression, purification, and characterization of the recombinant enzyme (1999), J. Biochem., 126, 624-631.
[Virus 2008] Virus, C.; Bernhardt, R. Molecular evolution of a steroid hydroxylating cytochrome P450 using a versatile steroid detection system for screening (2008), Lipids, 43, 1133-1141.
[Franceschini 2012] Franceschini, S.; van Beek, H.L.; Pennetta, A.; Martinoli, C.; Fraaije, M.W.; Mattevi, A. Exploring the structural basis of substrate preferences in Baeyer-Villiger monooxygenases: insight from steroid monooxygenase (2012), J. Biol. Chem., 287, 22626-22634.
[Swizdor 2013] Swizdor, A. Baeyer-Villiger oxidation of some C19 steroids by Penicillium lanosocoeruleum (2013), Molecules, 18, 13812-13822.